trans,cis-tetradec-2,4-enoyl-coa (cpd16611) in ModelSEED biochemistry

Formed in:
- FAD + cis-tetradec-4-enoyl-coa <=> FADH2 + trans,cis-tetradec-2,4-enoyl-coa (rxn12270)
Consumed in:
- H2O + trans,cis-tetradec-2,4-enoyl-coa <=> cis-3-hydroxytetradec-4-enoyl-coa (rxn12267)